Schematic representation of the three putative arginine degradative pathways in Pseudomonas () and synthesis of ATP from arginine
Proteomic Analysis Reveals the Participation of Energy- and Stress-Related Proteins in the Response of Pseudomonas putida DOT-T1E to Toluene. Ana Segura, et al. J Bacteriol. 2005 Sep;187(17):5937-5945. PMC1196166, FIG. 5

Schematic representation of the three putative arginine degradative pathways in Pseudomonas () and synthesis of ATP from arginine. The first enzyme of each pathway is in italics. Enzymes induced by toluene in P. putida DOT-T1E are in boldface.

Automatic matches of the figure's words to Homo sapiens gene names (unchecked): WDTC1
